KAN regulon
Arabidopsis thaliana, AGRIS AtRegNet

Regulator gene: AT5G16560, Homeodomain-like superfamily protein

Repressed targets (72):
- KCS1 (AT1G01120), 3-ketoacyl-CoA synthase 1: direct, PMID 26246448
- CIPK9 (AT1G01140), CBL-interacting protein kinase 9: direct, PMID 26246448
- AT1G01490, Heavy metal transport/detoxification superfamily protein: direct, PMID 26246448
- AT1G21590, kinase with adenine nucleotide alpha hydrolases-like domain-containing protein: direct, PMID 26246448
- AST91 (AT1G23090), sulfate transporter 91: direct, PMID 26246448
- AT1G25550, myb-like transcription factor family protein: direct, PMID 26246448
- TEM1 (AT1G25560), AP2/B3 transcription factor family protein: direct, PMID 26246448
- AT1G28660, GDSL-like Lipase/Acylhydrolase superfamily protein: direct, PMID 26246448
- GTL1 (AT1G33240), GT-2-like 1: direct, PMID 26246448
- AT1G35350, EXS (ERD1/XPR1/SYG1) family protein: direct, PMID 26246448
- AT1G51805, Leucine-rich repeat protein kinase family protein: direct, PMID 26246448
- PERK15 (AT1G52290), Protein kinase superfamily protein: direct, PMID 26246448
- AT1G61660, basic helix-loop-helix (bHLH) DNA-binding superfamily protein: direct, PMID 26246448
- PMI2 (AT1G66840), PLASTID MOVEMENT IMPAIRED protein (DUF827): direct, PMID 26246448
- AT1G69760, suppressor SRP40-like protein: direct, PMID 26246448
- SUC1 (AT1G71880), sucrose-proton symporter 1: direct, PMID 26246448
- JAZ6 (AT1G72450), jasmonate-zim-domain protein 6: direct, PMID 26246448
- ACR3 (AT1G76990), ACT domain repeat 3: direct, PMID 26246448
- PIN4 (AT2G01420), Auxin efflux carrier family protein: direct, PMID 26246448
- PKS1 (AT2G02950), phytochrome kinase substrate 1: direct, PMID 26246448
- BLH7 (AT2G16400), BEL1-like homeodomain 7: direct, PMID 26246448
- HK1 (AT2G17820), histidine kinase 1: direct, PMID 26246448
- AT2G21210, SAUR-like auxin-responsive protein family: direct, PMID 26246448
- EIL1 (AT2G27050), ETHYLENE-INSENSITIVE3-like 1: direct, PMID 26246448
- RPT2 (AT2G30520), Phototropic-responsive NPH3 family protein: direct, PMID 26246448
- AT2G30990, arginine N-methyltransferase, putative (DUF688): direct, PMID 26246448
- TCP10 (AT2G31070), TCP domain protein 10: direct, PMID 26246448
- PYL4 (AT2G38310), PYR1-like 4: direct, PMID 26246448
- AT2G39360, Protein kinase superfamily protein: direct, PMID 26246448
- AT2G40270, Protein kinase family protein: direct, PMID 26246448
- ZFP8 (AT2G41940), zinc finger protein 8: direct, PMID 26246448
- AT2G42690, alpha/beta-Hydrolases superfamily protein: direct, PMID 26246448
- UGT74F2 (AT2G43820), UDP-glucosyltransferase 74F2: direct, PMID 26246448
- GID1A (AT3G05120), alpha/beta-Hydrolases superfamily protein: direct, PMID 26246448
- AT3G06750, hydroxyproline-rich glycoprotein family protein: direct, PMID 26246448
- SERAT2;2 (AT3G13110), serine acetyltransferase 2;2: direct, PMID 26246448
- AT3G15570, Phototropic-responsive NPH3 family protein: direct, PMID 26246448
- AT3G19850, Phototropic-responsive NPH3 family protein: direct, PMID 26246448
- STP4 (AT3G19930), sugar transporter 4: direct, PMID 26246448
- GAE6 (AT3G23820), UDP-D-glucuronate 4-epimerase 6: direct, PMID 26246448
- AT3G49220, Plant invertase/pectin methylesterase inhibitor superfamily: direct, PMID 26246448
- AGF2 (AT3G55560), AT-hook protein of GA feedback 2: direct, PMID 26246448
- BZIP61 (AT3G58120), Basic-leucine zipper (bZIP) transcription factor family protein: direct, PMID 26246448
- BRH1 (AT3G61460), brassinosteroid-responsive RING-H2: direct, PMID 26246448
- AT4G16980, arabinogalactan-protein family: direct, PMID 26246448
- RLM3 (AT4G16990), disease resistance protein (TIR-NBS class): direct, PMID 26246448
- IP5PII (AT4G18010), myo-inositol polyphosphate 5-phosphatase 2: direct, PMID 26246448
- AT4G18340, Glycosyl hydrolase superfamily protein: direct, PMID 26246448
- AT4G22190, serine/arginine repetitive matrix-like protein: direct, PMID 26246448
- AT4G24060, Dof-type zinc finger DNA-binding family protein: direct, PMID 26246448
- HB22 (AT4G24660), homeobox protein 22: direct, PMID 26246448
- AT4G25620, hydroxyproline-rich glycoprotein family protein: direct, PMID 26246448
- CIL (AT4G25990), CCT motif family protein: direct, PMID 26246448
- AT4G27300, S-locus lectin protein kinase family protein: direct, PMID 26246448
- EDA39 (AT4G33050), calmodulin-binding family protein: direct, PMID 26246448
- AT4G34220, Leucine-rich repeat protein kinase family protein: direct, PMID 26246448
- NPY5 (AT4G37590), Phototropic-responsive NPH3 family protein: direct, PMID 26246448
- AT4G38840, SAUR-like auxin-responsive protein family: direct, PMID 26246448
- JKD (AT5G03150), C2H2-like zinc finger protein: direct, PMID 26246448
- AT5G09850, Transcription elongation factor (TFIIS) family protein: direct, PMID 26246448
- AT5G11090, serine-rich protein-like protein: direct, PMID 26246448
- CAX7 (AT5G17860), calcium exchanger 7: direct, PMID 26246448
- AT5G28300, Duplicated homeodomain-like superfamily protein: direct, PMID 26246448
- AT5G40450, A-kinase anchor-like protein: direct, PMID 26246448
- HAT2 (AT5G47370), Homeobox-leucine zipper protein 4 (HB-4) / HD-ZIP protein: direct, PMID 26246448
- TDT (AT5G47560), tonoplast dicarboxylate transporter: direct, PMID 26246448
- MAKR6 (AT5G52900), membrane-associated kinase regulator: direct, PMID 26246448
- CNGC4 (AT5G54250), cyclic nucleotide-gated cation channel 4: direct, PMID 26246448
- MYB59 (AT5G59780), myb domain protein 59: direct, PMID 26246448
- AT5G61590, Integrase-type DNA-binding superfamily protein: direct, PMID 26246448
- AT5G63410, Leucine-rich repeat protein kinase family protein: direct, PMID 26246448
- NPY3 (AT5G67440), Phototropic-responsive NPH3 family protein: direct, PMID 26246448
